Ortholog: endoplasmic reticulum-Golgi intermediate compartment protein 1
KEGG ortholog K20365
Symbol: ERGIC1

[Diseases]
  Arthrogryposis multiplex congenita (H02299)

[Functional classification]
  KEGG Orthology (KO) > Brite Hierarchies > Protein families: genetic information processing > Membrane trafficking
  Membrane trafficking > Endoplasmic reticulum (ER) - Golgi transport > Forward pathways > ER-Golgi intermediate compartment (ERGIC) proteins

[Genes in model organisms]
  Homo sapiens (human): ERGIC1
  Mus musculus (house mouse): Ergic1
  Caenorhabditis elegans (nematode): ergi-1
  Rattus norvegicus (rat): Ergic1
  Danio rerio (zebrafish): ergic1

[References]
  Breuza L et al. Proteomics of endoplasmic reticulum-Golgi intermediate compartment (ERGIC) membranes from brefeldin A-treated HepG2 cells identifies ERGIC-32, a new cycling protein that interacts with human Erv46. J Biol Chem 279:47242-53 (2004) doi:10.1074/jbc.M406644200
